Organism: Pseudomonas aeruginosa (strain ATCC 15692 / DSM 22644 / CIP 104116 / JCM 14847 / LMG 12228 / 1C / PRS 101 / PAO1)

Member: Phosphatidylglycerol--prolipoprotein diacylglyceryl transferase, gene lgt (PA0341), UniProt Q9I6F2, EC 2.5.1.145
  L-cysteinyl-[prolipoprotein] + a 1,2-diacyl-sn-glycero-3-phospho-(1'-sn-glycerol) = an S-1,2-diacyl-sn-glyceryl-L-cysteinyl-[prolipoprotein] + sn-glycerol 1-phosphate + H(+) [RHEA:56712]
  Location: Cell inner membrane; Multi-pass membrane protein
  Evidence for the pathway: by sequence model

Pathway: lipoprotein biosynthesis (diacylglyceryl transfer) (protein modification) in Pseudomonas aeruginosa (strain ATCC 15692 / DSM 22644 / CIP 104116 / JCM 14847 / LMG 12228 / 1C / PRS 101 / PAO1).
